Lipid Metabolism in Staphylococcus aureus subsp. aureus USA300_TCH1516 (part 1 of 2)
Subsystem of iYS854, a genome-scale metabolic model of Staphylococcus aureus subsp. aureus USA300_TCH1516. It holds 166 reactions and 46 genes.

1. Acetyl-CoA carboxylase (ACCOAC), EC 6.4.1.2
   Acetyl-CoA + ATP + Bicarbonate -> ADP + H+ + Malonyl CoA + Phosphate  (cytosol)
   Genes: USA300HOU_RS08155 and USA300HOU_RS09020 and USA300HOU_RS09015 and USA300HOU_RS08160 and USA300HOU_RS08560
   Rhea 11308, 11311; KEGG R00742; MetaNetX MNXR95219

2. B-ketoacyl synthetase (palmitate, n-C16:0) (KAS8), EC 2.3.1.85, 2.3.1.41
   Acetyl-CoA + 20 H+ + 7 Malonyl CoA + 14 Nicotinamide adenine dinucleotide phosphate - reduced -> 7 CO2 + 8 Coenzyme A + 6 H2O + Hexadecanoate (n-C16:0) + 14 Nicotinamide adenine dinucleotide phosphate  (cytosol)
   Genes: USA300HOU_RS04875 and USA300HOU_RS04880
   MetaNetX MNXR100924

3. Malonyl-CoA-ACP transacylase (MCOATA), EC 2.3.1.85, 2.3.1.86, 2.3.1.0, 2.3.1.39, 2.3.1.-
   Acyl carrier protein + Malonyl CoA <-> Coenzyme A + Malonyl-[acyl-carrier protein]  (cytosol)
   Genes: USA300HOU_RS06180
   KEGG R01626; MetaNetX MNXR101421

4. 10-methyl-dodecanoyl-ACP malonyl-acyl-carrier-protein C-acyltransferase decarboxylating (10MDOD)
   10-methyl-dodecanoyl-ACP + H+ + Malonyl-[acyl-carrier protein] -> 12-methyl-3-oxo-tetra-decanoyl-ACP + Acyl carrier protein + CO2  (cytosol)
   Genes: USA300HOU_RS04875 and USA300HOU_RS04880

5. 12-methyl-3-oxo-tetra-decanoyl-ACP NADP oxidoreductase (12M3TDA)
   12-methyl-3-oxo-tetra-decanoyl-ACP + H+ + Nicotinamide adenine dinucleotide phosphate - reduced <-> 12-methyl-3-hydroxy-tetra-decanoyl-ACP + Nicotinamide adenine dinucleotide phosphate  (cytosol)
   Genes: USA300HOU_RS06185

6. 12-methyl-3-hydroxy-tetra-decanoyl-ACP hydro-lyase (12M3HTDH)
   12-methyl-3-hydroxy-tetra-decanoyl-ACP <-> 12-methyl-trans-tetra-dec-2-enoyl-ACP + H2O  (cytosol)
   Genes: USA300HOU_RS11335

7. 12-methyl-trans-tetra-dec-2-enoyl-ACP NAD oxidoreductase A-specific (12TTACA)
   12-methyl-trans-tetra-dec-2-enoyl-ACP + H+ + Nicotinamide adenine dinucleotide phosphate - reduced -> 12methedecACP c + Nicotinamide adenine dinucleotide phosphate  (cytosol)
   Genes: USA300HOU_RS05010

8. 12-methyl-tetra-decanoyl-ACP malonyl-acyl-carrier-protein C-acyltransferase decarboxylating (MTDACP)
   12methedecACP c + H+ + Malonyl-[acyl-carrier protein] -> 14-methyl-3-oxo-hexa-decanoyl-ACP + Acyl carrier protein + CO2  (cytosol)
   Genes: USA300HOU_RS04875 and USA300HOU_RS04880

9. 14-methyl-3-oxo-hexa-decanoyl-ACP NADP oxidoreductase (14M3OHO)
   14-methyl-3-oxo-hexa-decanoyl-ACP + H+ + Nicotinamide adenine dinucleotide phosphate - reduced <-> 14-methyl-3-hydroxy-hexa-decanoyl-ACP + Nicotinamide adenine dinucleotide phosphate  (cytosol)
   Genes: USA300HOU_RS06185

10. 14-methyl-3-hydroxy-hexa-decanoyl-ACP hydro-lyase (14M3HDEC)
   14-methyl-3-hydroxy-hexa-decanoyl-ACP <-> 14-methyl-trans-hexa-dec-2-enoyl-ACP + H2O  (cytosol)
   Genes: USA300HOU_RS11335

11. 14-methyl-trans-hexa-dec-2-enoyl-ACP NAD oxidoreductase A-specific (14MTHEAO)
   14-methyl-trans-hexa-dec-2-enoyl-ACP + H+ + Nicotinamide adenine dinucleotide phosphate - reduced -> 14-methyl-hexa-decanoyl-ACP + Nicotinamide adenine dinucleotide phosphate  (cytosol)
   Genes: USA300HOU_RS05010

12. 14-methyl-hexa-decanoyl-ACP C-acyltransferase decarboxylating (14MHDAAD)
   14-methyl-hexa-decanoyl-ACP + H+ + Malonyl-[acyl-carrier protein] -> 16-methyl-3-oxo-hexa-decanoyl-ACP + Acyl carrier protein + CO2  (cytosol)
   Genes: USA300HOU_RS04875 and USA300HOU_RS04880

13. 16-methyl-3-hydroxy-hexa-decanoyl-ACP hydro-lyase (16M3OHO)
   16-methyl-3-oxo-hexa-decanoyl-ACP + H+ + Nicotinamide adenine dinucleotide phosphate - reduced -> 16-methyl-3-hydroxy-hexa-decanoyl-ACP + Nicotinamide adenine dinucleotide phosphate  (cytosol)
   Genes: USA300HOU_RS06185

14. 16-methyl-3-hydroxy-hexa-decanoyl-ACP hydro-lyase (16M3HDEC)
   16-methyl-3-hydroxy-hexa-decanoyl-ACP -> 16-methyl-trans-hexa-dec-2-enoyl-ACP + H2O  (cytosol)
   Genes: USA300HOU_RS11335

15. 16-methyl-trans-hexa-dec-2-enoyl-ACP NAD (16MTHEAO)
   16-methyl-trans-hexa-dec-2-enoyl-ACP + H+ + Nicotinamide adenine dinucleotide phosphate - reduced -> 16-methyl-hexa-decanoyl-ACP + Nicotinamide adenine dinucleotide phosphate  (cytosol)
   Genes: USA300HOU_RS05010

16. 2-methylbutanoyl-CoA acyl-carrier-protein transferase (2MACPT)
   2-Methylbutanoyl-CoA + Acyl carrier protein <-> 2-methylbutyryl-ACP + Coenzyme A  (cytosol)
   Genes: USA300HOU_RS06180

17. 4-methyl-3-oxo-hexanoyl-ACP malonyl-acyl-carrier-protein C-acyltransferase decarboxylating (4M3OHAT)
   2-methylbutyryl-ACP + H+ + Malonyl-[acyl-carrier protein] -> 4-methyl-3-oxo-hexanoyl-ACP + Acyl carrier protein + CO2  (cytosol)
   Genes: USA300HOU_RS04875 and USA300HOU_RS04880

18. 4-methyl-3-oxo-hexanoyl-ACP NADP oxidoreductase (4M3OXHA)
   4-methyl-3-oxo-hexanoyl-ACP + H+ + Nicotinamide adenine dinucleotide phosphate - reduced <-> 4-methyl-3-hydroxy-hexanoyl-ACP + Nicotinamide adenine dinucleotide phosphate  (cytosol)
   Genes: USA300HOU_RS06185

19. 4-methyl-3-hydroxy-hexanoyl-ACP hydro-lyase (4ISOHELS)
   4-methyl-3-hydroxy-hexanoyl-ACP <-> 4-methyl-trans-hex-2-enoyl-ACP + H2O  (cytosol)
   Genes: USA300HOU_RS11335

20. 4-methyl-trans-hex-2-enoyl-ACP NAD oxidoreductase A-specific (4MTHACP)
   4-methyl-trans-hex-2-enoyl-ACP + H+ + Nicotinamide adenine dinucleotide phosphate - reduced -> 4-methyl-hexanoyl-ACP + Nicotinamide adenine dinucleotide phosphate  (cytosol)
   Genes: USA300HOU_RS05010

21. 4-methyl-hexanoyl-ACP malonyl-acyl-carrier-protein C-acyltransferase decarboxylating (4MHEAMA)
   4-methyl-hexanoyl-ACP + H+ + Malonyl-[acyl-carrier protein] -> 6-methyl-3-oxo-octanoyl-ACP + Acyl carrier protein + CO2  (cytosol)
   Genes: USA300HOU_RS04875 and USA300HOU_RS04880

22. 6-methyl-3-oxo-octanoyl-ACP NADP oxidoreductase (6M3OXO)
   6-methyl-3-oxo-octanoyl-ACP + H+ + Nicotinamide adenine dinucleotide phosphate - reduced <-> 6-methyl-3-hydroxy-octanoyl-ACP + Nicotinamide adenine dinucleotide phosphate  (cytosol)
   Genes: USA300HOU_RS06185

23. 6-methyl-3-hydroxy-octanoyl-ACP hydro-lyase (6M3HOAHL)
   6-methyl-3-hydroxy-octanoyl-ACP <-> 6-methyl-trans-oct-2-enoyl-ACP + H2O  (cytosol)
   Genes: USA300HOU_RS11335

24. 6-methyl-trans-oct-2-enoyl-ACP NAD oxidoreductase A-specific (6MTR2EO)
   6-methyl-trans-oct-2-enoyl-ACP + H+ + Nicotinamide adenine dinucleotide phosphate - reduced -> 6-methyl-octanoyl-ACP + Nicotinamide adenine dinucleotide phosphate  (cytosol)
   Genes: USA300HOU_RS05010

25. 6-methyl-octanoyl-ACP malonyl-acyl-carrier-protein C-acyltransferase decarboxylating (6MOAMCA)
   6-methyl-octanoyl-ACP + H+ + Malonyl-[acyl-carrier protein] -> 8-methyl-3-oxo-decanoyl-ACP + Acyl carrier protein + CO2  (cytosol)
   Genes: USA300HOU_RS04875 and USA300HOU_RS04880

26. 8-methyl-3-oxo-decanoyl-ACP NADP oxidoreductase (8M3OAO)
   8-methyl-3-oxo-decanoyl-ACP + H+ + Nicotinamide adenine dinucleotide phosphate - reduced <-> 8-methyl-3-hydroxy-decanoyl-ACP + Nicotinamide adenine dinucleotide phosphate  (cytosol)
   Genes: USA300HOU_RS06185

27. 8-methyl-3-hydroxy-decanoyl-ACP hydro-lyase (8M3HDAL)
   8-methyl-3-hydroxy-decanoyl-ACP <-> 8-methyl-trans-dec-2-enoyl-ACP + H2O  (cytosol)
   Genes: USA300HOU_RS11335

28. 8-methyl-trans-dec-2-enoyl-ACP NAD oxidoreductase A-specific (8MT2ACP)
   8-methyl-trans-dec-2-enoyl-ACP + H+ + Nicotinamide adenine dinucleotide phosphate - reduced -> 8-methyl-decanoyl-ACP + Nicotinamide adenine dinucleotide phosphate  (cytosol)
   Genes: USA300HOU_RS05010

29. 8-methyl-decanoyl-ACP malonyl-acyl-carrier-protein C-acyltransferase decarboxylating (8MDAM)
   8-methyl-decanoyl-ACP + H+ + Malonyl-[acyl-carrier protein] -> 3-Oxododecanoyl-[acyl-carrier protein] + Acyl carrier protein + CO2  (cytosol)
   Genes: USA300HOU_RS04875 and USA300HOU_RS04880

30. 10-methyl-3-oxo-dodecanoyl-ACP NADP oxidoreductase (10M3OACPO)
   3-Oxododecanoyl-[acyl-carrier protein] + H+ + Nicotinamide adenine dinucleotide phosphate - reduced <-> 10-methyl-3-hydroxy-dodecanoyl-ACP + Nicotinamide adenine dinucleotide phosphate  (cytosol)
   Genes: USA300HOU_RS06185

31. 10-methyl-3-hydroxy-dodecanoyl-ACP hydro-lyase (2MPCTF)
   10-methyl-3-hydroxy-dodecanoyl-ACP <-> 10-methyl-trans-dodec-2-enoyl-ACP + H2O  (cytosol)
   Genes: USA300HOU_RS11335

32. 10-methyl-trans-dodec-2-enoyl-ACP NAD oxidoreductase A-specific (10MTDAO)
   10-methyl-trans-dodec-2-enoyl-ACP + H+ + Nicotinamide adenine dinucleotide phosphate - reduced -> 10-methyl-dodecanoyl-ACP + Nicotinamide adenine dinucleotide phosphate  (cytosol)
   Genes: USA300HOU_RS05010

33. 2-methylpropionyl-CoA acyl-carrier-protein transferase (2MPCAC)
   Acyl carrier protein + Isobutyryl-CoA <-> Coenzyme A + Isobutyryl-ACP  (cytosol)
   Genes: USA300HOU_RS06180

34. 2-methylpropionyl-ACP malonyl-acyl-carrier-protein C-acyltransferase decarboxylating (ISOGL3P)
   H+ + Isobutyryl-ACP + Malonyl-[acyl-carrier protein] -> 4-methyl-3-oxo-pentanoyl-ACP + Acyl carrier protein + CO2  (cytosol)
   Genes: USA300HOU_RS04875 and USA300HOU_RS04880

35. 4-methyl-3-oxo-pentanoyl-ACP NADP oxidoreductase (4M3OPAO)
   4-methyl-3-oxo-pentanoyl-ACP + H+ + Nicotinamide adenine dinucleotide phosphate - reduced <-> 4-methyl-3-hydroxy-pentanoyl-ACP + Nicotinamide adenine dinucleotide phosphate  (cytosol)
   Genes: USA300HOU_RS06185

36. 4-methyl-3-hydroxy-pentanoyl-ACP hydro-lyase (4M3G3P)
   4-methyl-3-hydroxy-pentanoyl-ACP <-> 4-methyl-trans-pent-2-enoyl-ACP + H2O  (cytosol)
   Genes: USA300HOU_RS11335

37. 4-methyl-trans-pent-2-enoyl-ACP NAD oxidoreductase A-specific (4MTRPE)
   4-methyl-trans-pent-2-enoyl-ACP + H+ + Nicotinamide adenine dinucleotide phosphate - reduced -> 4-methyl-pentanoyl-ACP + Nicotinamide adenine dinucleotide phosphate  (cytosol)
   Genes: USA300HOU_RS05010

38. 4-methyl-pentanoyl-ACP malonyl-acyl-carrier-protein C-acyltransferase decarboxylating (4METPAC)
   4-methyl-pentanoyl-ACP + H+ + Malonyl-[acyl-carrier protein] -> 6-methyl-3-oxo-heptanoyl-ACP + Acyl carrier protein + CO2  (cytosol)
   Genes: USA300HOU_RS04875 and USA300HOU_RS04880

39. 6-methyl-3-oxo-heptanoyl-ACP NADP oxidoreductase (6M3OHAO)
   6-methyl-3-oxo-heptanoyl-ACP + H+ + Nicotinamide adenine dinucleotide phosphate - reduced <-> 6-methyl-3-hydroxy-heptanoyl-ACP + Nicotinamide adenine dinucleotide phosphate  (cytosol)
   Genes: USA300HOU_RS06185

40. 6-methyl-3-hydroxy-heptanoyl-ACP hydro-lyase (6M3HHL)
   6-methyl-3-hydroxy-heptanoyl-ACP <-> 6-methyl-trans-hept-2-enoyl-ACP + H2O  (cytosol)
   Genes: USA300HOU_RS11335

41. 6-methyl-trans-hept-2-enoyl-ACP NAD oxidoreductase A-specific (6MTHAO)
   6-methyl-trans-hept-2-enoyl-ACP + H+ + Nicotinamide adenine dinucleotide phosphate - reduced -> 6-methyl-heptanoyl-ACP + Nicotinamide adenine dinucleotide phosphate  (cytosol)
   Genes: USA300HOU_RS05010

42. 6-methyl-heptanoyl-ACP malonyl-acyl-carrier-protein C-acyltransferase decarboxylating (6MHACPA)
   6-methyl-heptanoyl-ACP + H+ + Malonyl-[acyl-carrier protein] -> 8-methyl-3-oxo-nonanoyl-ACP + Acyl carrier protein + CO2  (cytosol)
   Genes: USA300HOU_RS04875 and USA300HOU_RS04880

43. 8-methyl-3-oxo-nonanoyl-ACP NADP oxidoreductase (8M3ONO)
   8-methyl-3-oxo-nonanoyl-ACP + H+ + Nicotinamide adenine dinucleotide phosphate - reduced <-> 8-methyl-3-hydroxy-nonanoyl-ACP + Nicotinamide adenine dinucleotide phosphate  (cytosol)
   Genes: USA300HOU_RS06185

44. 8-methyl-3-hydroxy-nonanoyl-ACP hydro-lyase (8M3HNAHL)
   8-methyl-3-hydroxy-nonanoyl-ACP <-> 8-methyl-trans-non-2-enoyl-ACP + H2O  (cytosol)
   Genes: USA300HOU_RS11335

45. 8-methyl-trans-non-2-enoyl-ACP NAD oxidoreductase A-specific (8METNO)
   8-methyl-trans-non-2-enoyl-ACP + H+ + Nicotinamide adenine dinucleotide phosphate - reduced -> 8-methyl-nonanoyl-ACP + Nicotinamide adenine dinucleotide phosphate  (cytosol)
   Genes: USA300HOU_RS05010

46. 8-methyl-nonanoyl-ACP malonyl-acyl-carrier-protein C-acyltransferase decarboxylating (8MNAMC)
   8-methyl-nonanoyl-ACP + H+ + Malonyl-[acyl-carrier protein] -> 10-methyl-3-oxo-undecanoyl-ACP + Acyl carrier protein + CO2  (cytosol)
   Genes: USA300HOU_RS04875 and USA300HOU_RS04880

47. 10-methyl-3-oxo-undecanoyl-ACP NADP oxidoreductase (10M3OUO)
   10-methyl-3-oxo-undecanoyl-ACP + H+ + Nicotinamide adenine dinucleotide phosphate - reduced <-> 10-methyl-3-hydroxy-undecanoyl-ACP + Nicotinamide adenine dinucleotide phosphate  (cytosol)
   Genes: USA300HOU_RS06185

48. 10-methyl-3-hydroxy-undecanoyl-ACP hydro-lyase (10M3HDHL)
   10-methyl-3-hydroxy-undecanoyl-ACP <-> 10-methyl-trans-undec-2-enoyl-ACP + H2O  (cytosol)
   Genes: USA300HOU_RS11335

49. 10-methyl-trans-undec-2-enoyl-ACP NAD oxidoreductase A-specific (10MTU2A)
   10-methyl-trans-undec-2-enoyl-ACP + H+ + Nicotinamide adenine dinucleotide phosphate - reduced -> 10-methyl-undecanoyl-ACP + Nicotinamide adenine dinucleotide phosphate  (cytosol)
   Genes: USA300HOU_RS05010

50. 10-methyl-undecanoyl-ACP malonyl-acyl-carrier-protein C-acyltransferase decarboxylating (10MUAM)
   10-methyl-undecanoyl-ACP + H+ + Malonyl-[acyl-carrier protein] -> 12-methyl-3-oxo-tridecanoyl-ACP + Acyl carrier protein + CO2  (cytosol)
   Genes: USA300HOU_RS04875 and USA300HOU_RS04880

51. 12-methyl-3-oxo-tridecanoyl-ACP NADP oxidoreductase (12M3OXOT)
   12-methyl-3-oxo-tridecanoyl-ACP + H+ + Nicotinamide adenine dinucleotide phosphate - reduced <-> 12-methyl-3-hydroxy-tridecanoyl-ACP + Nicotinamide adenine dinucleotide phosphate  (cytosol)
   Genes: USA300HOU_RS06185

52. 12-methyl-3-hydroxy-tridecanoyl-ACP hydro-lyase (12M3HTHL)
   12-methyl-3-hydroxy-tridecanoyl-ACP <-> 12-methyl-trans-tridec-2-enoyl-ACP + H2O  (cytosol)
   Genes: USA300HOU_RS11335

53. 12-methyl-trans-tridec-2-enoyl-ACP NAD oxidoreductase A-specific (12MTT2E)
   12-methyl-trans-tridec-2-enoyl-ACP + H+ + Nicotinamide adenine dinucleotide phosphate - reduced -> 12-methyl-tridecanoyl-ACP + Nicotinamide adenine dinucleotide phosphate  (cytosol)
   Genes: USA300HOU_RS05010

54. 12-methyl-tridecanoyl-ACP malonyl-acyl-carrier-protein C-acyltransferase decarboxylating (12MTACPM)
   12-methyl-tridecanoyl-ACP + H+ + Malonyl-[acyl-carrier protein] -> 14-methyl-3-oxo-pentadecanoyl-ACP + Acyl carrier protein + CO2  (cytosol)
   Genes: USA300HOU_RS04875 and USA300HOU_RS04880

55. 14-methyl-3-oxo-pentadecanoyl-ACP NADP oxidoreductase (14M3OP)
   14-methyl-3-oxo-pentadecanoyl-ACP + H+ + Nicotinamide adenine dinucleotide phosphate - reduced <-> 14-methyl-3-hydroxy-pentadecanoyl-ACP + Nicotinamide adenine dinucleotide phosphate  (cytosol)
   Genes: USA300HOU_RS06185

56. 14-methyl-3-hydroxy-pentadecanoyl-ACP hydro-lyase (14M3HPAHL)
   14-methyl-3-hydroxy-pentadecanoyl-ACP <-> 14-methyl-trans-pentadec-2-enoyl-ACP + H2O  (cytosol)
   Genes: USA300HOU_RS11335

57. 14-methyl-trans-pentadec-2-enoyl-ACP NAD oxidoreductase A-specific (14MTP2EA)
   14-methyl-trans-pentadec-2-enoyl-ACP + H+ + Nicotinamide adenine dinucleotide phosphate - reduced -> 14-methyl-pentadecanoyl-ACP + Nicotinamide adenine dinucleotide phosphate  (cytosol)
   Genes: USA300HOU_RS05010

58. 14-methyl-tridecanoyl-ACP malonyl-acyl-carrier-protein C-acyltransferase (14MTACPM)
   14-methyl-pentadecanoyl-ACP + H+ + Malonyl-[acyl-carrier protein] -> 16-methyl-3-oxo-pentadecanoyl-ACP + Acyl carrier protein + CO2  (cytosol)
   Genes: USA300HOU_RS04875 and USA300HOU_RS04880

59. 16-methyl-3-oxo-pentadecanoyl-ACP NADP oxidoreductase (16M3OP)
   16-methyl-3-oxo-pentadecanoyl-ACP + H+ + Nicotinamide adenine dinucleotide phosphate - reduced -> 16-methyl-3-hydroxy-pentadecanoyl-ACP + Nicotinamide adenine dinucleotide phosphate  (cytosol)
   Genes: USA300HOU_RS06185

60. 16-methyl-3-hydroxy-pentadecanoyl-ACP hydro-lyase (16M3HPAHL)
   16-methyl-3-hydroxy-pentadecanoyl-ACP -> 16-methyl-trans-pentadec-2-enoyl-ACP NAD oxidoreductase A-specific + H2O  (cytosol)
   Genes: USA300HOU_RS11335

61. 14-methyl-trans-pentadec-2-enoyl-ACP NAD oxidoreductase A-specifi (16MTP2EA)
   16-methyl-trans-pentadec-2-enoyl-ACP NAD oxidoreductase A-specific + H+ + Nicotinamide adenine dinucleotide phosphate - reduced -> 16-methyl-pentadecanoyl-ACP + Nicotinamide adenine dinucleotide phosphate  (cytosol)
   Genes: USA300HOU_RS05010

62. 3-methylbutanoyl-CoA acyl-carrier-protein transferase (3MBCOT)
   Acyl carrier protein + Isovaleryl-CoA <-> Coenzyme A + Isovaleryl-ACP  (cytosol)
   Genes: USA300HOU_RS06180

63. 3-methylbutanoyl-ACP malonyl-acyl-carrier-protein C-acyltransferase decarboxylating (3METHMCAC)
   H+ + Isovaleryl-ACP + Malonyl-[acyl-carrier protein] -> 5-methyl-3-oxo-hexanoyl-ACP + Acyl carrier protein + CO2  (cytosol)
   Genes: USA300HOU_RS04875 and USA300HOU_RS04880

64. 5-methyl-3-oxo-hexanoyl-ACP NADP oxidoreductase (5MET3OH)
   5-methyl-3-oxo-hexanoyl-ACP + H+ + Nicotinamide adenine dinucleotide phosphate - reduced <-> 5-methyl-3-hydroxy-hexanoyl-ACP + Nicotinamide adenine dinucleotide phosphate  (cytosol)
   Genes: USA300HOU_RS06185

65. 5-methyl-3-hydroxy-hexanoyl-ACP hydro-lyase (5M3HHAL)
   5-methyl-3-hydroxy-hexanoyl-ACP <-> 5-methyl-trans-hex-2-enoyl-ACP + H2O  (cytosol)
   Genes: USA300HOU_RS11335

66. 5-methyl-trans-hex-2-enoyl-ACP NAD oxidoreductase A-specific (5MTH2EO)
   5-methyl-trans-hex-2-enoyl-ACP + H+ + Nicotinamide adenine dinucleotide phosphate - reduced -> 5-methyl-hexanoyl-ACP + Nicotinamide adenine dinucleotide phosphate  (cytosol)
   Genes: USA300HOU_RS05010

67. 5-methyl-hexanoyl-ACP malonyl-acyl-carrier-protein C-acyltransferase decarboxylating (5MHACC)
   5-methyl-hexanoyl-ACP + H+ + Malonyl-[acyl-carrier protein] -> 7-methyl-3-oxo-octanoyl-ACP + Acyl carrier protein + CO2  (cytosol)
   Genes: USA300HOU_RS04875 and USA300HOU_RS04880

68. 7-methyl-3-oxo-octanoyl-ACP NADP oxidoreductase (7M3ODO)
   7-methyl-3-oxo-octanoyl-ACP + H+ + Nicotinamide adenine dinucleotide phosphate - reduced <-> 7-methyl-3-hydroxy-octanoyl-ACP + Nicotinamide adenine dinucleotide phosphate  (cytosol)
   Genes: USA300HOU_RS06185

69. 7-methyl-3-hydroxy-octanoyl-ACP hydro-lyase (7M3HOACPL)
   7-methyl-3-hydroxy-octanoyl-ACP <-> 7-methyl-trans-oct-2-enoyl-ACP + H2O  (cytosol)
   Genes: USA300HOU_RS11335

70. 7-methyl-trans-oct-2-enoyl-ACP NAD oxidoreductase A-specific (7MTROCAC)
   7-methyl-trans-oct-2-enoyl-ACP + H+ + Nicotinamide adenine dinucleotide phosphate - reduced -> 7-methyl-octanoyl-ACP + Nicotinamide adenine dinucleotide phosphate  (cytosol)
   Genes: USA300HOU_RS05010

71. 7-methyl-octanoyl-ACP malonyl-acyl-carrier-protein C-acyltransferase decarboxylating (7MOACA)
   7-methyl-octanoyl-ACP + H+ + Malonyl-[acyl-carrier protein] -> 9-methyl-3-oxo-decanoyl-ACP + Acyl carrier protein + CO2  (cytosol)
   Genes: USA300HOU_RS04875 and USA300HOU_RS04880

72. 9-methyl-3-oxo-decanoyl-ACP NADP oxidoreductase (9M3OXPA)
   9-methyl-3-oxo-decanoyl-ACP + H+ + Nicotinamide adenine dinucleotide phosphate - reduced <-> 9-methyl-3-hydroxy-decanoyl-ACP + Nicotinamide adenine dinucleotide phosphate  (cytosol)
   Genes: USA300HOU_RS06185

73. 9-methyl-3-hydroxy-decanoyl-ACP hydro-lyase (9M3HDL)
   9-methyl-3-hydroxy-decanoyl-ACP <-> 9-methyl-trans-dec-2-enoyl-ACP + H2O  (cytosol)
   Genes: USA300HOU_RS11335

74. 9-methyl-trans-dec-2-enoyl-ACP NAD oxidoreductase A-specific (9MDACP)
   9-methyl-trans-dec-2-enoyl-ACP + H+ + Nicotinamide adenine dinucleotide phosphate - reduced -> 9-methyl-decanoyl-ACP + Nicotinamide adenine dinucleotide phosphate  (cytosol)
   Genes: USA300HOU_RS05010

75. 9-methyl-decanoyl-ACP malonyl-acyl-carrier-protein C-acyltransferase decarboxylating (9MDAM)
   9-methyl-decanoyl-ACP + H+ + Malonyl-[acyl-carrier protein] -> 11-methyl-3-oxo-dodecanoyl-ACP + Acyl carrier protein + CO2  (cytosol)
   Genes: USA300HOU_RS04875 and USA300HOU_RS04880

76. 11-methyl-3-oxo-dodecanoyl-ACP NADP oxidoreductase (11M3ODO)
   11-methyl-3-oxo-dodecanoyl-ACP + H+ + Nicotinamide adenine dinucleotide phosphate - reduced <-> 11-methyl-3-hydroxy-dodecanoyl-ACP + Nicotinamide adenine dinucleotide phosphate  (cytosol)
   Genes: USA300HOU_RS06185

77. 11-methyl-3-hydroxy-dodecanoyl-ACP hydro-lyase (11MHDOD)
   11-methyl-3-hydroxy-dodecanoyl-ACP <-> 11-methyl-trans-dodec-2-enoyl-ACP + H2O  (cytosol)
   Genes: USA300HOU_RS11335

78. 11-methyl-trans-dodec-2-enoyl-ACP NAD oxidoreductase A-specific (11MTRDOC)
   11-methyl-trans-dodec-2-enoyl-ACP + H+ + Nicotinamide adenine dinucleotide phosphate - reduced -> 11-methyl-dodecanoyl-ACP + Nicotinamide adenine dinucleotide phosphate  (cytosol)
   Genes: USA300HOU_RS05010

79. 11-methyl-dodecanoyl-ACP malonyl-acyl-carrier-protein C-acyltransferase decarboxylating (11MDAMCA)
   11-methyl-dodecanoyl-ACP + H+ + Malonyl-[acyl-carrier protein] -> 13-methyl-3-oxo-tetra-decanoyl-ACP + Acyl carrier protein + CO2  (cytosol)
   Genes: USA300HOU_RS04875 and USA300HOU_RS04880

80. 13-methyl-3-oxo-tetra-decanoyl-ACP NADP oxidoreductase (13M3OTDAO)
   13-methyl-3-oxo-tetra-decanoyl-ACP + H+ + Nicotinamide adenine dinucleotide phosphate - reduced <-> 13-methyl-3-hydroxy-tetra-decanoyl-ACP + Nicotinamide adenine dinucleotide phosphate  (cytosol)
   Genes: USA300HOU_RS06185

81. 13-methyl-3-hydroxy-tetra-decanoyl-ACP hydro-lyase (13M3HTDAHL)
   13-methyl-3-hydroxy-tetra-decanoyl-ACP <-> 13-methyl-trans-tetra-dec-2-enoyl-ACP + H2O  (cytosol)
   Genes: USA300HOU_RS11335

82. 13-methyl-trans-tetra-dec-2-enoyl-ACP NAD oxidoreductase A-specific (13MTTDAO)
   13-methyl-trans-tetra-dec-2-enoyl-ACP + H+ + Nicotinamide adenine dinucleotide phosphate - reduced -> 13-methyl-tetra-decanoyl-ACP + Nicotinamide adenine dinucleotide phosphate  (cytosol)
   Genes: USA300HOU_RS05010

83. 13-methyl-tetra-decanoyl-ACP malonyl-acyl-carrier-protein C-acyltransferase decarboxylating (13MTDAM)
   13-methyl-tetra-decanoyl-ACP + H+ + Malonyl-[acyl-carrier protein] -> 15-methyl-3-oxo-hexa-decanoyl-ACP + Acyl carrier protein + CO2  (cytosol)
   Genes: USA300HOU_RS04875 and USA300HOU_RS04880

84. 15-methyl-3-oxo-hexa-decanoyl-ACP NADP oxidoreductase (15M3OHAO)
   15-methyl-3-oxo-hexa-decanoyl-ACP + H+ + Nicotinamide adenine dinucleotide phosphate - reduced <-> 15-methyl-3-hydroxy-hexa-decanoyl-ACP + Nicotinamide adenine dinucleotide phosphate  (cytosol)
   Genes: USA300HOU_RS06185